GNL2: innate immunity interactions
Curated in InnateDB. Organism: Homo sapiens.

- APP physically associates with GNL2 (physical association). protein array, PMID 21832049